# ornithine lipid,2-oxoglutarate:oxygen oxidoreductase (ester-linked acyl 2-hydroxylase)
KEGG reaction R11948

## Equation
Ornithine lipid + 2-Oxoglutarate + Oxygen <=> 2-Hydroxyornithine lipid + Succinate + CO2

## Compounds
  Oxygen (C00007, O2)
  CO2 (C00011, CO2)
  2-Oxoglutarate (C00026, C5H6O5)
  Succinate (C00042, C4H6O4)
  Ornithine lipid (C21672, C9H14N2O5R2)
  2-Hydroxyornithine lipid (C21794, C10H16N2O6R2)

## Enzymes
  ornithine lipid ester-linked acyl 2-hydroxylase (EC 1.14.11.58)

## Cross-references
  RHEA: 55759
